One subsystem of iPC815, a genome-scale metabolic model of Yersinia pestis CO92: 1 reaction and 1 gene.

reaction | equation | compartment | EC | gene rule | PMID
CDP-4-keto-6-deoxy-D-glucose-3-dehydrase | CDP-4-keto-6-deoxy-D-glucose + H+ + NADPH → CDP-4-keto-3;6-dideoxy-D-glucose + H2O + NADP+ | cytosol | - | rfbH [YPO3113] | -

Subsystem: nucleotide sugars metabolism